Progesterone (part 2 of 2)
Rattus norvegicus, Comparative Toxicogenomics Database, MeSH D011374

- Progesterone promotes the reaction [estradiol 3-benzoate results in increased expression of HSPA8 mRNA] (PMID 9990085)
- IGF1 protein results in increased abundance of Progesterone (PMID 21239528)
- RETN protein promotes the reaction [IGF1 protein results in increased abundance of Progesterone] (PMID 21239528)
- [Estradiol co-treated with Progesterone co-treated with Methylnitrosourea] results in increased expression of IGF1R mRNA (PMID 22465879)
- [Estradiol co-treated with Progesterone co-treated with Methylnitrosourea] results in increased expression of IGF1R protein (PMID 22465879)
- [Estradiol co-treated with Progesterone] results in decreased expression of IL6 mRNA (PMID 21277368)
- [Estradiol co-treated with Progesterone] results in decreased expression of IL6 protein (PMID 21277368)
- INHA protein results in decreased abundance of Progesterone (PMID 18992787)
- Progesterone affects the reaction [Streptozocin affects the expression of INSR protein] (PMID 17068109)
- Mifepristone inhibits the reaction [Progesterone results in decreased expression of ITGA2 protein] (PMID 20959644)
- [Estrogens co-treated with Progesterone] results in increased phosphorylation of JUN protein (PMID 21258428)
- Progesterone promotes the reaction [Hydrogen Peroxide results in increased activity of JUN protein] (PMID 16284289)
- 2-Hydroxypropyl-beta-cyclodextrin inhibits the reaction [Progesterone results in decreased localization of KCNH2 protein] (PMID 21525004)
- E 4031 inhibits the reaction [Progesterone results in decreased localization of KCNH2 protein] (PMID 21525004)
- Progesterone results in decreased glycosylation of and results in decreased localization of and results in decreased activity of KCNH2 protein (PMID 21525004)
- 2-(2-amino-3-methoxyphenyl)-4H-1-benzopyran-4-one inhibits the reaction [KISS1 protein results in increased abundance of Progesterone] (PMID 23312234)
- KISS1 protein results in increased abundance of Progesterone (PMID 23312234)
- 7-Ala-angiotensin (1-7) inhibits the reaction [LHB protein results in increased secretion of Progesterone] (PMID 22247282)
- Atrazine inhibits the reaction [[estradiol 3-benzoate co-treated with Progesterone] results in increased secretion of LHB protein] (PMID 15056801)
- [Estradiol co-treated with Progesterone] results in decreased secretion of LHB protein (PMID 19215433)
- [Estradiol co-treated with Progesterone] results in increased expression of LHB protein (PMID 17640482)
- LHB protein results in increased secretion of Progesterone (PMID 22247282)
- nociceptin (1-13) amide inhibits the reaction [PNOC protein inhibits the reaction [[Estradiol co-treated with Progesterone] results in increased expression of LHB protein]] (PMID 17640482)
- PNOC protein inhibits the reaction [[Estradiol co-treated with Progesterone] results in increased expression of LHB protein] (PMID 17640482)
- Progesterone inhibits the reaction [Dexamethasone results in increased activity of LPL protein] (PMID 12906939)
- [Estradiol co-treated with Progesterone co-treated with Methylnitrosourea] results in increased phosphorylation of MAPK1 protein (PMID 22465879)
- [Progesterone co-treated with Estrogens] results in increased phosphorylation of MAPK1 protein (PMID 21258428)
- Progesterone promotes the reaction [Hydrogen Peroxide results in increased phosphorylation of MAPK1 protein] (PMID 16284289)
- Progesterone promotes the reaction [Hydrogen Peroxide results in increased phosphorylation of MAPK14 protein] (PMID 16284289)
- [Estradiol co-treated with Progesterone co-treated with Methylnitrosourea] results in increased phosphorylation of MAPK3 protein (PMID 22465879)
- [Progesterone co-treated with Estrogens] results in increased phosphorylation of MAPK3 protein (PMID 21258428)
- Progesterone promotes the reaction [Hydrogen Peroxide results in increased phosphorylation of MAPK3 protein] (PMID 16284289)
- Progesterone promotes the reaction [Hydrogen Peroxide results in increased phosphorylation of MAPK8 protein] (PMID 16284289)
- Progesterone inhibits the reaction [Streptozocin results in decreased expression of MBP mRNA] (PMID 20349157)
- MC2R protein promotes the reaction [PRL protein results in increased secretion of Progesterone] (PMID 18609294)
- MC2R protein results in increased secretion of Progesterone (PMID 18609294)
- PRL protein promotes the reaction [MC2R protein results in increased secretion of Progesterone] (PMID 18609294)
- [Estrogens co-treated with Progesterone] results in increased expression of MKI67 protein (PMID 16800253)
- Progesterone inhibits the reaction [Streptozocin results in decreased expression of MPZ mRNA] (PMID 17187935)
- estradiol 3-benzoate promotes the reaction [Progesterone results in decreased expression of MSTN mRNA] (PMID 18845635)
- [Estradiol co-treated with Progesterone co-treated with Methylnitrosourea] results in increased phosphorylation of MTOR protein (PMID 22465879)
- Progesterone promotes the reaction [Hydrogen Peroxide results in increased degradation of NFKBIA protein] (PMID 16284289)
- [Estradiol co-treated with Progesterone] results in decreased expression of NGF mRNA (PMID 21277368)
- Progesterone inhibits the reaction [Estradiol results in increased expression of NGF protein] (PMID 15570173)
- [VIP protein results in increased secretion of Progesterone] which results in decreased expression of NGF mRNA (PMID 20150881)
- NMU protein results in increased abundance of Progesterone (PMID 23423171)
- [Progesterone co-treated with estradiol 3-benzoate] results in increased expression of NOS1 protein (PMID 15347845)
- [VIP protein results in increased secretion of Progesterone] which results in decreased expression of NOS2 protein (PMID 20150881)
- NPY protein results in increased secretion of Progesterone (PMID 20150881)
- Dicumarol inhibits the reaction [Progesterone results in increased activity of NQO1 protein] (PMID 21947872)
- Progesterone results in increased expression of and results in increased activity of NQO1 protein (PMID 21947872)
- Progesterone binds to and results in increased activity of NR1I2 protein (PMID 14613717)
- NR3C1 protein binds to Progesterone (PMID 1597467)
- Progesterone inhibits the reaction [Estradiol results in increased expression of NTF3 protein] (PMID 15570173)
- [VIP protein results in increased secretion of Progesterone] which results in decreased expression of NTRK1 mRNA (PMID 20150881)
- Progesterone inhibits the reaction [Estradiol results in increased expression of OXT mRNA] (PMID 17400809)
- Mifepristone inhibits the reaction [Progesterone results in decreased activity of P2RX3 protein] (PMID 21178388)
- [Progesterone co-treated with Estrogens] results in increased expression of PCNA protein (PMID 21258428)
- Mifepristone inhibits the reaction [Progesterone results in increased expression of PER1 mRNA] (PMID 17761890)
- Atrazine inhibits the reaction [Progesterone binds to PGR protein] (PMID 8812239)
- Diethylstilbestrol inhibits the reaction [[Estradiol co-treated with Progesterone] results in increased expression of PGR protein] (PMID 18653720)
- [Estradiol co-treated with Progesterone] results in increased expression of PGR mRNA (PMID 18653720)
- Estradiol promotes the reaction [Progesterone binds to PGR protein] (PMID 7414049, 8812239)
- [Estrogens co-treated with Progesterone] results in increased phosphorylation of PGR protein (PMID 21258428)
- [Ethinyl Estradiol co-treated with Progesterone] results in increased expression of PGR protein (PMID 14728856)
- [Mifepristone binds to and results in decreased activity of PGR protein] which results in decreased susceptibility to Progesterone (PMID 20726854)
- Mifepristone inhibits the reaction [Progesterone results in increased expression of PGR mRNA] (PMID 10888668)
- o,p'-DDT promotes the reaction [Progesterone binds to PGR protein] (PMID 7414049)
- [Progesterone co-treated with Estradiol] affects the expression of PGR mRNA (PMID 24777823)
- RNF4 protein promotes the reaction [Progesterone results in increased activity of PGR protein] (PMID 9710597)
- Simazine inhibits the reaction [Progesterone binds to PGR protein] (PMID 8812239)
- Ursodeoxycholic Acid inhibits the reaction [[Ethinyl Estradiol co-treated with Progesterone] results in increased expression of PGR protein] (PMID 14728856)
- Mifepristone inhibits the reaction [Progesterone inhibits the reaction [bisphenol A results in increased phosphorylation of PLN protein]] (PMID 28324061)
- Pertussis Toxin inhibits the reaction [Progesterone inhibits the reaction [bisphenol A results in increased phosphorylation of PLN protein]] (PMID 28324061)
- Progesterone inhibits the reaction [bisphenol A results in increased phosphorylation of PLN protein] (PMID 28324061)
- Wortmannin inhibits the reaction [Progesterone inhibits the reaction [bisphenol A results in increased phosphorylation of PLN protein]] (PMID 28324061)
- Progesterone inhibits the reaction [Streptozocin results in decreased expression of PMP22 mRNA] (PMID 17187935)
- [AICA ribonucleotide results in increased phosphorylation of PRKAA1 protein] which results in decreased secretion of Progesterone (PMID 16020477)
- PRKAA1 gene mutant form inhibits the reaction [Metformin results in decreased secretion of Progesterone] (PMID 16760380)
- [Dinoprost results in decreased abundance of Progesterone] which results in increased expression of PRL protein (PMID 21654155)
- [Estradiol co-treated with Progesterone co-treated with Hydrocortisone co-treated with PRL protein] affects the metabolism of 9,10-Dimethyl-1,2-benzanthracene (PMID 8674863)
- Progesterone inhibits the reaction [Diethylstilbestrol results in increased expression of PRL protein] (PMID 19082791)
- Progesterone inhibits the reaction [Estradiol results in decreased expression of PRL mRNA] (PMID 22785235)
- Progesterone inhibits the reaction [PRL protein results in increased expression of SOCS1 mRNA] (PMID 18325991)
- [Progesterone co-treated with Estradiol] results in decreased expression of PRLR mRNA (PMID 16107292)
- Mifepristone inhibits the reaction [Progesterone results in increased expression of PRPSAP1 mRNA] (PMID 10888668)
- [Progesterone co-treated with Norepinephrine] results in increased expression of PTEN mRNA (PMID 16954335)
- [Estradiol co-treated with Progesterone] results in increased expression of PTGER1 protein (PMID 22257560)
- [Estradiol co-treated with Progesterone] results in increased expression of PTGER3 protein (PMID 22257560)
- Mifepristone inhibits the reaction [Progesterone results in increased expression of PTK2 protein] (PMID 20959644)
- Mifepristone inhibits the reaction [Progesterone results in increased expression of RAP1B mRNA] (PMID 10888668)
- Progesterone promotes the reaction [Hydrogen Peroxide results in increased activity of RELA protein] (PMID 16284289)
- RETN protein results in increased abundance of Progesterone (PMID 21239528)
- [Estradiol co-treated with Progesterone co-treated with Methylnitrosourea] results in increased phosphorylation of RPS6KB1 protein (PMID 22465879)
- Progesterone affects the activity of [SCNN1A protein binds to SCNN1B protein binds to SCNN1G protein] (PMID 17939260)
- Progesterone results in decreased activity of [SCNN1A protein binds to SCNN1B protein binds to SCNN1G protein] (PMID 16172119)
- Progesterone inhibits the reaction [Fructose results in increased expression of SERPINE1 mRNA] (PMID 23016136)
- Progesterone inhibits the reaction [Fructose results in increased expression of SERPINE1 protein] (PMID 23016136)
- [Estradiol co-treated with Progesterone co-treated with Methylnitrosourea] results in increased expression of SHC1 mRNA (PMID 22465879)
- [Estradiol co-treated with Progesterone co-treated with Methylnitrosourea] results in increased expression of SHC1 protein (PMID 22465879)
- 2-(4-morpholinyl)-8-phenyl-4H-1-benzopyran-4-one inhibits the reaction [Progesterone results in increased activity of SLC1A1 protein] (PMID 23602688)
- calphostin C inhibits the reaction [Progesterone results in increased activity of SLC1A1 protein] (PMID 23602688)
- chelerythrine inhibits the reaction [Progesterone results in increased activity of SLC1A1 protein] (PMID 23602688)
- Staurosporine inhibits the reaction [Progesterone results in increased activity of SLC1A1 protein] (PMID 23602688)
- Wortmannin inhibits the reaction [Progesterone results in increased activity of SLC1A1 protein] (PMID 23602688)
- Progesterone inhibits the reaction [SLC22A1 protein results in increased uptake of Tetraethylammonium] (PMID 9830022)
- Progesterone inhibits the reaction [SLC22A2 protein results in increased uptake of Tetraethylammonium] (PMID 9830022)
- Progesterone inhibits the reaction [SLC22A3 protein results in increased uptake of Tetraethylammonium] (PMID 9830022)
- Progesterone inhibits the reaction [Estradiol results in increased expression of SLC24A3 mRNA] (PMID 21104767)
- Progesterone promotes the reaction [Oxygen deficiency results in increased expression of SLC2A1 mRNA] (PMID 23307114)
- Progesterone promotes the reaction [Oxygen deficiency results in increased expression of SLC2A3 mRNA] (PMID 23307114)
- Progesterone inhibits the reaction [Estrogens results in increased expression of SOCS1 mRNA] (PMID 18325991)
- Progesterone inhibits the reaction [Estrogens results in increased expression of SOCS3 mRNA] (PMID 18325991)
- [Progesterone co-treated with Estradiol] results in increased activity of SOD1 protein (PMID 15820610)
- Mifepristone inhibits the reaction [Progesterone results in decreased expression of SOD2 mRNA] (PMID 16195479)
- Progesterone inhibits the reaction [Estradiol results in increased expression of SOD2 mRNA] (PMID 16195479)
- Mifepristone inhibits the reaction [Progesterone results in decreased expression of SOD3 mRNA] (PMID 16195479)
- Progesterone inhibits the reaction [Estradiol results in increased expression of SOD3 mRNA] (PMID 16195479)
- [Estradiol co-treated with Progesterone co-treated with Methylnitrosourea] results in increased expression of SOS1 mRNA (PMID 22465879)
- Mifepristone inhibits the reaction [Progesterone results in increased expression of SPHK1 mRNA] (PMID 17164439)
- onapristone inhibits the reaction [Progesterone results in increased expression of SPHK1 mRNA] (PMID 17164439)
- SRD5A1 protein affects the metabolism of Progesterone (PMID 15261307)
- SR 140333 inhibits the reaction [TAC1 protein results in decreased metabolism of Progesterone] (PMID 15951421)
- TAC1 protein results in decreased metabolism of Progesterone (PMID 15951421)
- [Progesterone co-treated with Norepinephrine] results in increased expression of TFAM mRNA (PMID 16954335)
- Progesterone promotes the reaction [Hydrogen Peroxide results in increased expression of TGFB1 mRNA] (PMID 16284289)
- Progesterone promotes the reaction [Hydrogen Peroxide results in increased expression of TGFB1 protein] (PMID 16284289)
- bisphenol A inhibits the reaction [[Estradiol co-treated with Progesterone] results in increased expression of TLX1 mRNA] (PMID 18653720)
- [Progesterone co-treated with Estrogens] results in increased expression of TNFSF11 mRNA (PMID 21258428)
- [Estradiol co-treated with Methylnitrosourea co-treated with Progesterone] results in decreased expression of TP53 mRNA (PMID 20732338)
- [Methylnitrosourea co-treated with Progesterone] results in decreased expression of TP53 mRNA (PMID 20732338)
- [Progesterone co-treated with Estradiol] results in increased expression of TRPV6 mRNA (PMID 21228508)
- [Progesterone co-treated with Estradiol] affects the expression of UGT1A1 mRNA (PMID 24777823)
- [Estradiol co-treated with Progesterone] results in increased expression of VEGFA mRNA (PMID 21277368)
- [Estradiol co-treated with Progesterone] results in increased expression of VEGFA protein (PMID 21277368)
- [Methylnitrosourea co-treated with Progesterone co-treated with Estradiol] results in increased expression of VEGFA mRNA (PMID 20732338)
- [Methylnitrosourea co-treated with Progesterone] results in increased expression of VEGFA mRNA (PMID 20732338)
- VIP protein results in increased secretion of Progesterone (PMID 20150881)
- bisphenol A inhibits the reaction [[Estradiol co-treated with Progesterone] results in increased expression of VSX2 mRNA] (PMID 18653720)
- Diethylstilbestrol inhibits the reaction [[Estradiol co-treated with Progesterone] results in increased expression of VSX2 mRNA] (PMID 18653720)
- [Progesterone co-treated with Estrogens] results in increased expression of WNT4 mRNA (PMID 21258428)

Effects on cell and tissue processes:
- Aconitine inhibits the reaction [Progesterone results in increased androgen biosynthetic process], in Leydig Cells, Cells, Cultured (PMID 31499053)
- Butylated Hydroxyanisole inhibits the reaction [Progesterone results in increased androgen biosynthetic process], in Testis (PMID 27388148)
- Flurbiprofen inhibits the reaction [Progesterone results in increased androgen biosynthetic process], in Leydig Cells, Cells, Cultured (PMID 31184881)
- Flurbiprofen inhibits the reaction [[Progesterone results in increased androgen biosynthetic process] which results in increased chemical synthesis of Androstane-3,17-diol], in Leydig Cells, Cells, Cultured (PMID 31184881)
- Progesterone results in increased androgen biosynthetic process, in Leydig Cells, Cells, Cultured (PMID 31184881, 31499053)
- Progesterone results in increased androgen biosynthetic process, in Testis (PMID 27388148)
- [Progesterone results in increased androgen biosynthetic process] which results in increased chemical synthesis of Androstane-3,17-diol, in Leydig Cells, Cells, Cultured (PMID 31184881)
- Dibutyl Phthalate inhibits the reaction [[Progesterone affects androgen metabolic process] which results in increased abundance of Androstane-3,17-diol], in Leydig Cells, Cells, Cultured (PMID 27148549)
- Dibutyl Phthalate inhibits the reaction [[Progesterone affects androgen metabolic process] which results in increased abundance of Testosterone], in Leydig Cells, Cells, Cultured (PMID 27148549)
- Progesterone affects androgen metabolic process, in Leydig Cells, Cells, Cultured (PMID 27148549)
- [Progesterone affects androgen metabolic process] which results in increased abundance of Androstane-3,17-diol, in Leydig Cells, Cells, Cultured (PMID 27148549)
- [Progesterone affects androgen metabolic process] which results in increased abundance of Testosterone, in Leydig Cells, Cells, Cultured (PMID 27148549)
- [Ketoconazole results in decreased C21-steroid hormone metabolic process] which results in increased abundance of Progesterone, in Plasma (PMID 26610754)
- Mifepristone inhibits the reaction [Progesterone inhibits the reaction [bisphenol A affects calcium ion homeostasis]], in Myocytes, Cardiac, Sarcoplasmic Reticulum (PMID 28324061)
- Progesterone inhibits the reaction [bisphenol A affects calcium ion homeostasis], in Myocytes, Cardiac, Sarcoplasmic Reticulum (PMID 28324061)
- Mifepristone inhibits the reaction [Progesterone inhibits the reaction [bisphenol A results in increased cardiac muscle cell contraction]], in Heart Ventricles, Myocytes, Cardiac (PMID 28324061)
- Pertussis Toxin inhibits the reaction [Progesterone inhibits the reaction [bisphenol A results in increased cardiac muscle cell contraction]], in Heart Ventricles, Myocytes, Cardiac (PMID 28324061)
- Progesterone inhibits the reaction [bisphenol A results in increased cardiac muscle cell contraction], in Heart Ventricles, Myocytes, Cardiac (PMID 28324061)
- Wortmannin inhibits the reaction [Progesterone inhibits the reaction [bisphenol A results in increased cardiac muscle cell contraction]], in Heart Ventricles, Myocytes, Cardiac (PMID 28324061)
- [Estradiol co-treated with Progesterone] affects cell death, in Hippocampus (PMID 18423635)
- Mifepristone inhibits the reaction [Progesterone results in increased cell migration], in Oligodendroglia, Cell Line (PMID 19853640)
- Progesterone results in increased cell migration, in Oligodendroglia, Cell Line (PMID 19853640)
- [Estradiol co-treated with Progesterone] affects cell population proliferation, in Hippocampus (PMID 18423635)
- Progesterone inhibits the reaction [Dexamethasone results in increased cell population proliferation], in Breast, Cell Line, Tumor (PMID 7348582)
- Progesterone results in increased cell population proliferation, in Breast, Cell Line, Tumor (PMID 7348582)
- Progesterone results in increased cell population proliferation, in Oligodendroglia, Cell Line (PMID 19853640)
- [daidzein affects hormone metabolic process] which results in increased abundance of Progesterone, in Plasma (PMID 39954026)
- [Genistein affects hormone metabolic process] which results in decreased abundance of Progesterone, in Plasma (PMID 39954026)
- Progesterone results in increased lipid biosynthetic process, in Adipose Tissue, Brown, Adipocytes, Brown (PMID 3041967)
- Progesterone results in increased lipid biosynthetic process, in Adipocytes, Cells, Cultured (PMID 3894560)
- Progesterone inhibits the reaction [Dexamethasone promotes the reaction [Catecholamines results in increased lipid catabolic process]], in Intra-Abdominal Fat (PMID 12906939)
- [Diethylhexyl Phthalate results in increased negative regulation of progesterone biosynthetic process] which results in decreased abundance of Progesterone, in Uterus (PMID 36435455)
- [Chlorpyrifos results in increased negative regulation of progesterone secretion] which results in decreased secretion of Progesterone, in Serum (PMID 26518068)
- [[Diethylhexyl Phthalate co-treated with procymidone] results in increased positive regulation of progesterone secretion] which results in increased secretion of Progesterone, in Plasma (PMID 34051340)
- 3-(indol-3-yl)propionic acid inhibits the reaction [[Epirubicin affects progesterone metabolic process] which results in increased abundance of Progesterone], in Serum (PMID 36822302)
- [6-hydroxy-5-((p- sulfophenyl)azo)-2-naphthalenesulfonic acid disodium salt affects progesterone metabolic process] which results in increased abundance of Progesterone, in Serum (PMID 39197506)
- [[6-hydroxy-5-((p- sulfophenyl)azo)-2-naphthalenesulfonic acid disodium salt co-treated with Methylnitrosourea] affects progesterone metabolic process] which results in increased abundance of Progesterone, in Serum (PMID 39197506)
- ADM protein inhibits the reaction [[Letrozole affects progesterone metabolic process] which results in decreased abundance of Progesterone], in Serum (PMID 33491863)
- [artemisinin affects progesterone metabolic process] which results in increased abundance of Progesterone, in Plasma (PMID 24876631)
- [bisphenol A affects progesterone metabolic process] which results in increased abundance of Progesterone, in Serum (PMID 35429613)
- [bisphenol A analog affects progesterone metabolic process] which results in decreased abundance of Progesterone, in Serum (PMID 33582552)
- [bisphenol S affects progesterone metabolic process] which results in decreased abundance of Progesterone, in Serum (PMID 37357847)
- [Cadmium Chloride affects progesterone metabolic process] which results in decreased abundance of Progesterone, in Ovary, Cell Line, Tumor (PMID 32497815)
- [[Cadmium Chloride results in increased abundance of Cadmium] which affects progesterone metabolic process] which results in decreased abundance of Progesterone, in Granulosa Cells (PMID 32497815)
- [Cisplatin affects progesterone metabolic process] which results in decreased abundance of Progesterone, in Serum (PMID 33587916)
- Curcumin inhibits the reaction [[Lamotrigine affects progesterone metabolic process] which results in increased abundance of Progesterone], in Serum (PMID 38050455)
- [cyantraniliprole affects progesterone metabolic process] which results in increased abundance of Progesterone, in Plasma (PMID 34968715)
- [Cyclophosphamide affects progesterone metabolic process] which results in decreased abundance of Progesterone, in Serum (PMID 36154502)
- [cyhalothrin affects progesterone metabolic process] which results in decreased abundance of Progesterone, in Serum (PMID 29506456)
- [decamethylcyclopentasiloxane affects progesterone metabolic process] which results in decreased abundance of Progesterone, in Plasma (PMID 37551828)
- [Diethylhexyl Phthalate affects progesterone metabolic process] which results in increased abundance of Progesterone, in Serum (PMID 30186573)
- [Doxorubicin affects progesterone metabolic process] which results in decreased abundance of Progesterone, in Serum (PMID 32810592)
- [Epirubicin affects progesterone metabolic process] which results in increased abundance of Progesterone, in Serum (PMID 36822302)
- [Estradiol affects progesterone metabolic process] which results in decreased abundance of Progesterone, in Serum (PMID 36774993)
- [Glyphosate affects progesterone metabolic process] which results in decreased abundance of Progesterone, in Serum (PMID 34813928)
- [Lamotrigine affects progesterone metabolic process] which results in increased abundance of Progesterone, in Serum (PMID 38050455)
- [Letrozole affects progesterone metabolic process] which results in decreased abundance of Progesterone, in Serum (PMID 33491863)
- [Letrozole affects progesterone metabolic process] which results in increased abundance of Progesterone, in Serum (PMID 39032681)
- Melatonin inhibits the reaction [[Cyclophosphamide affects progesterone metabolic process] which results in decreased abundance of Progesterone], in Serum (PMID 36154502)
- [Methotrexate affects progesterone metabolic process] which results in decreased abundance of Progesterone, in Serum (PMID 37866152)
- MIR10B affects the reaction [[Cadmium Chloride affects progesterone metabolic process] which results in decreased abundance of Progesterone], in Ovary, Cell Line, Tumor (PMID 32497815)
- MIR27A affects the reaction [[Cadmium Chloride affects progesterone metabolic process] which results in decreased abundance of Progesterone], in Ovary, Cell Line, Tumor (PMID 32497815)
- pinostrobin inhibits the reaction [[Methotrexate affects progesterone metabolic process] which results in decreased abundance of Progesterone], in Serum (PMID 37866152)
- Quercetin inhibits the reaction [[Doxorubicin affects progesterone metabolic process] which results in decreased abundance of Progesterone], in Serum (PMID 32810592)
- Resveratrol inhibits the reaction [[Cisplatin affects progesterone metabolic process] which results in decreased abundance of Progesterone], in Serum (PMID 33587916)
- [Saccharin affects progesterone metabolic process] which results in increased abundance of Progesterone, in Serum (PMID 39032681)
- Saccharin promotes the reaction [[Letrozole affects progesterone metabolic process] which results in increased abundance of Progesterone], in Serum (PMID 39032681)
- Taurine inhibits the reaction [[cyhalothrin affects progesterone metabolic process] which results in decreased abundance of Progesterone], in Serum (PMID 29506456)
- [tributyltin affects progesterone metabolic process] which results in increased abundance of Progesterone, in Serum (PMID 38936095)
- Vitamin E inhibits the reaction [[Doxorubicin affects progesterone metabolic process] which results in decreased abundance of Progesterone], in Serum (PMID 32810592)
- [Dibutyl Phthalate affects progesterone secretion] which affects the abundance of Progesterone, in Serum (PMID 30310660)
- [Luteolin affects progesterone secretion] which results in increased secretion of Progesterone, in Leydig Cells, Cell Line, Tumor (PMID 31201582)
- [pyrrolidine dithiocarbamic acid affects progesterone secretion] which results in decreased abundance of Progesterone, in Serum (PMID 30310660)
- pyrrolidine dithiocarbamic acid affects the reaction [[Dibutyl Phthalate affects progesterone secretion] which affects the abundance of Progesterone], in Serum (PMID 30310660)
- Progesterone inhibits the reaction [Estradiol results in increased regulation of body fluid levels], in Uterus (PMID 28341573)
- Mifepristone inhibits the reaction [Progesterone results in increased response to oxidative stress], in Stomach (PMID 19729004)
- Progesterone inhibits the reaction [FSHB protein results in increased response to oxidative stress], in Stomach (PMID 19729004)
- Progesterone results in increased response to oxidative stress, in Stomach (PMID 19729004)
- Progesterone results in increased spermatogenesis, in Testis (PMID 3928886)
- [Atorvastatin results in decreased steroid biosynthetic process] which results in decreased abundance of Progesterone, in Testis (PMID 29574565)
- [Atorvastatin results in decreased steroid biosynthetic process] which results in decreased abundance of Progesterone, in Adrenal Glands (PMID 29574565)
- [ammonium 2,3,3,3-tetrafluoro-2-(heptafluoropropoxy)-propanoate affects steroid metabolic process] which results in decreased abundance of Progesterone, in Liver (PMID 38583503)
- Progesterone results in increased testosterone biosynthetic process, in Testis (PMID 27388148)
- Progesterone inhibits the reaction [Dexamethasone results in increased vasoconstriction], in Lung (PMID 3631295)
- Progesterone results in increased vasodilation, in Leg, Arteries (PMID 9756736)
